One lipid class (a kind of alpha-D-galactosyl-(1->3)-beta-D-galactosyl-(1->3)-N-acetyl-beta-D-galactosaminyl-(1->4)-[N-acetyl-alpha-neuraminosyl-(2->8)-N-acetyl-alpha-neuraminosyl-(2->3)]-beta-D-galactosyl-(1->4)-beta-D-glucosyl-(11')-ceramide(2-) ), from SwissLipids.
SMILES: [C@@]1(O[C@]([C@@H]([C@H](C1)O)NC(C)=O)([C@@H]([C@@H](CO)O)O)[H])(C([O-])=O)O[C@@H]([C@H]([C@@]2(O[C@](O[C@H]3[C@H]([C@H](O[C@H]([C@@H]3O)O[C@@H]4[C@H](O[C@@H](OC[C@@H]([C@@H](CCCCCCCCCCCCCCCCC)O)NC(=O)*)[C@@H]([C@H]4O)O)CO)CO)O[C@H]5[C@@H]([C@H]([C@@H](O)[C@H](O5)CO)O[C@@H]6O[C@@H]([C@@H]([C@@H]([C@H]6O)O[C@H]7O[C@@H]([C@@H]([C@@H]([C@H]7O)O)O)CO)O)CO)NC(C)=O)(C[C@H](O)[C@H]2NC(=O)C)C([O-])=O)[H])O)CO

Together, these records describe Ganglioside Gal-GD1b(d20:0).